# CAV1-DPP4 complex

Organism: Homo sapiens
Source: CORUM
Cell line: THP-1 cells
Purification: coimmunoprecipitation
Reference: PMID 15353589

CD26 is a T cell costimulatory molecule with dipeptidyl peptidase IV activity in its extracellular region. CD26 binds Caveolin-1 on antigen-presenting cells, which plays a role in the up-regulation of CD86 on TT-loaded monocytes and subsequent engagement with CD28 on T cells, leading to antigen-specific T cell activation.

Subunits (2):
- CAV1 (caveolin 1): Caveolin-1
- DPP4 (dipeptidyl peptidase 4): Dipeptidyl peptidase 4

Synonyms: CAV1-CD26 complex
Functions: T cell activation
